L-cysteine degradation III

Organism: Escherichia coli K-12 MG1655
Source: EcoCyc 27.1

Identifier: PWY-5329
Synonyms: hydrogen sulfide biosynthesis I
Pathway class: Cysteine Degradation; Hydrogen Sulfide Biosynthesis

Summary:
It has long been known that many bacteria are able to produce hydrogen sulfide [PMID 3299028]. However, the physiological role of H2S in nonsulfur bacteria was unknown. A recent report has now shown that production of H2S serves to defend cells from antibiotics by mitigating oxidative stress [PMID 22096201].

This pathway is one of two pathways for hydrogen sulfide biosynthesis. Neither of the two activities have been shown biochemically for the Escherichia coli enzymes. The function of AspC as a cysteine transaminase is hypothesized based on sequence similarity to mammalian enzymes. The function of SseA was determined based on the mutant phenotype of an sseA null mutant, which does not produce hydrogen sulfide [PMID 22096201].

Steps:
1. 2-oxoglutarate + L-cysteine <=> L-glutamate + 3-mercaptopyruvate (EC 2.6.1.3; CYSTEINE-AMINOTRANSFERASE-RXN)
   enzyme: cysteine transaminase, encoded by aspC (b0928); evidence: computational, PMID 22096201
2. 3-mercaptopyruvate + a reduced thioredoxin => pyruvate + hydrogen sulfide + an oxidized thioredoxin (EC 2.8.1.2; MERCAPYSTRANS-RXN)
   enzyme: 3-mercaptopyruvate:cyanide sulfurtransferase, encoded by sseA (b2521); Km 3-mercaptopyruvate 5 µM; kcat 3-mercaptopyruvate 463 /s; evidence: experimental, PMID 11445076. Note: The relationship of this enzyme to the previously described mercaptopyruvate sulfurtransferase purified from E. coli B [PMID 4550801] has not been established.

Genes (4): aspC, sseA, trxC, trxA
